A biochemical reaction

## Equation
4-Fluorobenzoate + NADH + H+ + Oxygen <=> 4-Fluorocyclohexadiene-cis,cis-1,2-diol-1-carboxylate + NAD+

## Compounds
* NAD+ (C00003, C21H28N7O14P2)
* NADH (C00004, C21H29N7O14P2)
* Oxygen (C00007, O2)
* H+ (C00080, H)
* 4-Fluorobenzoate (C02371, C7H5FO2)
* 4-Fluorocyclohexadiene-cis,cis-1,2-diol-1-carboxylate (C16480, C7H7FO4)

## Substrate-product pairs
* NAD+ / NADH (RC00001)
* 4-Fluorobenzoate / 4-Fluorocyclohexadiene-cis,cis-1,2-diol-1-carboxylate (RC00270)

## Pathways
* Fluorobenzoate degradation (map00364)
* Metabolic pathways (map01100)
* Microbial metabolism in diverse environments (map01120)
* Degradation of aromatic compounds (map01220)

Name of this reaction: 4-fluorobenzoate,NADH:oxygen oxidoreductase (1,2-hydroxylating)
KEGG reaction R08110

## Enzymes
* benzoate 1,2-dioxygenase (EC 1.14.12.10)

## Orthologs
* benzoate/toluate 1,2-dioxygenase subunit alpha (benA-xylX, K05549)
* benzoate/toluate 1,2-dioxygenase subunit beta (benB-xylY, K05550)
* benzoate/toluate 1,2-dioxygenase reductase component (benC-xylZ, K05784)
